Reaction: ethanolamine (MNXM218) + Long-Chain-Carboxylates (MNXM528006) = an N-(long-chain-acyl)ethanolamine (MNXM736751) + H2O (WATER)
Not balanced or not checked.

The same reaction in each source database:
- ModelSEED: H2O + CPD-571 = Aminoethanol + Long-Chain-Carboxylates

Names: N-acylethanolamine amidohydrolase; 3.5.1.60-RXN.c; N-(long-chain-acyl)ethanolamine amidohydrolase; N-(long-chain-acyl)ethanolamine deacylase; acylethanolamine amidase
EC numbers: 3.5.1.60 (N-(long-chain-acyl)ethanolamine deacylase)
Source identifiers: ModelSEED rxn18164
MetaNetX MNXR174498
